CUL3BPM-dependent regulation of MYCs
CUL3BPM E3 ubiquitin ligases regulate MYC2, MYC3, and MYC4 stability and JA responses. Jose Manuel Chico, et al. Proc Natl Acad Sci U S A. 2020 Mar 17;117(11):6205-6215. PMC7084108, F9

Model of CUL3BPM-dependent regulation of MYCs. Activation of the COI1-dependent pathway by JA-Ile activates JA-dependent gene expression through the transcription factors MYC2, MYC3, and MYC4. JA-pathway activation stabilizes BPM3, likely by repressing a negative regulator of BPM3 stability, therefore activating a negative feedback regulatory loop to reduce MYC protein levels and their activity. BPMs are substrate adaptors of Cullin3-based E3 ubiquitin ligases that target MYC proteins for proteasome degradation in response to JA (i.e., CUL3BPM3) or other unknown signals (i.e., other CULBPMs).
